pyruvate kinase L/R
Class: enzyme
Family: Pyruvate kinases (EC 2.7.1.40)
Genes: human PKLR; mouse Pklr; rat Pklr

Ligands:
- Approved drug: mitapivat (allosteric modulator, positive; human; PMID 31974203)
- etavopivat (allosteric modulator, positive; pEC50 6.9; human; PMID 35031585)